SynGO synapse annotation of Unc13b
Organism: Rattus norvegicus
Type: Gene Ontology causal activity model
Rationale: Figure 4: DCV fusion analysis using NPY-pHluorin in single control or RIM cDKO hippocampal neurons without or with the expression of full-length RIM1α (grey), MUNC13-2 WT (purple). Figure 4B-E and Figure S7A-D: Overexpression of MUNC13-2 (WT) restores DCV fusion in hippocampal neurons. 20/01/2021 Dnyanada: The current paper demonstrates a complete abrogation of DCV fusion in RIM cDKO mice which is rescued by overexpression of MUNC13-2. The term "regulation.." was chosen based on the relatively partial rescue seen in overexpressed MUNC13-2 neurons as compared to the overexpression in RIM1 neurons.. Experimental description: The MUNC13-2(WT) rescue construct was derived as described in Deng et al., 2011. Upon looking into Deng et al, 2011, the GFP-tagged rat ubMunc13-2 lentivirus was cited to be derived from Rosenmund et al., 2002.
Gene products: Unc13b

Annotated activities:
1. activity of Unc13b [cell-based assay, green fluorescent protein reporter gene assay, over expression analysis: PMID 31679900]
   part of: regulation of presynaptic dense core granule exocytosis (occurs in hippocampal formation) [PMID 31679900]